Ubiquitin carrier protein (gene UBE2H, UniProt A4D1L5, HMDBP09312, locus 7q32)

Organism: Homo sapiens
Type: enzyme
General function: Involved in acid-amino acid ligase activity
Domains: UQ_con (PF00179)

Associated metabolites
Adenosine monophosphate; Pyrophosphate; Adenosine triphosphate; Phosphate

Gene Ontology
Function: ubiquitin-protein ligase activity; acid-amino acid ligase activity; ligase activity, forming carbon-nitrogen bonds; small conjugating protein ligase activity; ligase activity; catalytic activity
Process: protein modification by small protein conjugation; protein modification by small protein conjugation or removal; regulation of protein metabolic process; post-translational protein modification; protein modification process; macromolecule modification; macromolecule metabolic process; protein ubiquitination; regulation of macromolecule metabolic process; regulation of metabolic process; regulation of biological process; biological regulation; metabolic process

References
PMID 12690205, PMID 11181995